# Trp_leader regulon

Organism: Shewanella sp MR-4
Source: RegPrecise 3
Regulator type: RNA regulatory element
Size: 6 genes in 1 operons
Method: comparative genomics reconstruction; positions are relative to the first gene's start codon

Regulated operons:
- trpE-trpG-trpD-trpC-trpB-trpA. Element: CATCATTTGGTGGTG... at -160 (score 44.8). Genes: trpE (Shewmr4_1462): Anthranilate synthase, aminase component (EC 4.1.3.27) # TrpAa; trpG (Shewmr4_1461): Anthranilate synthase, amidotransferase component (EC 4.1.3.27) # TrpAb; trpD (Shewmr4_1460): Anthranilate phosphoribosyltransferase (EC 2.4.2.18); trpC (Shewmr4_1459): Indole-3-glycerol phosphate synthase (EC 4.1.1.48) / Phosphoribosylanthranilate isomerase (EC 5.3.1.24); trpB (Shewmr4_1458): Tryptophan synthase beta chain (EC 4.2.1.20); trpA (Shewmr4_1457): Tryptophan synthase alpha chain (EC 4.2.1.20).

Biological process: Tryptophan biosynthesis
Regulator family: RF00513
Regulog: Trp_leader - Shewanellaceae
